Organism: Escherichia coli (strain K12)

Member: Phosphoethanolamine transferase EptC, gene eptC (b3955), UniProt P0CB39, EC 2.7.-.-
  Location: Cell inner membrane; Multi-pass membrane protein
  Function: Catalyzes the addition of a phosphoethanolamine moiety to the outer membrane lipopolysaccharide core.
Member: Phosphoheptose isomerase, gene gmhA (b0222), UniProt P63224, EC 5.3.1.28
  2 D-sedoheptulose 7-phosphate = D-glycero-alpha-D-manno-heptose 7-phosphate + D-glycero-beta-D-manno-heptose 7-phosphate [RHEA:27489] PMID:18056714
  Cofactors: Zn(2+)
  Location: Cytoplasm
Member: D-glycero-beta-D-manno-heptose-1,7-bisphosphate 7-phosphatase, gene gmhB (b0200), UniProt P63228, EC 3.1.3.82
  D-glycero-beta-D-manno-heptose 1,7-bisphosphate + H2O = D-glycero-beta-D-manno-heptose 1-phosphate + phosphate [RHEA:28518] PMID:11751812, PMID:16990279, PMID:20050614, PMID:20050615, PMID:31449400
  Cofactors: Mg(2+), Mn(2+), Co(2+), Zn(2+)
  Location: Cytoplasm
  Function: Converts the D-glycero-beta-D-manno-heptose 1,7-bisphosphate (beta-HBP) intermediate into D-glycero-beta-D-manno-heptose 1-phosphate by removing the phosphate group at the C-7 position.
  Evidence for the pathway: experimental (PMID:11751812, PMID:20050699)
Member: ADP-L-glycero-D-manno-heptose-6-epimerase, gene hldD (b3619), UniProt P67910, EC 5.1.3.20
  ADP-D-glycero-beta-D-manno-heptose = ADP-L-glycero-beta-D-manno-heptose [RHEA:17577] PMID:7929099
  Cofactors: NADP(+), NAD(+)
  Regulation: Completely inhibited by ADP and ADP-glucose, and partially inhibited by ATP and NADH.
Member: Bifunctional protein HldE, gene hldE (b3052), UniProt P76658, EC 2.7.1.167, 2.7.7.70
  D-glycero-beta-D-manno-heptose 7-phosphate + ATP = D-glycero-beta-D-manno-heptose 1,7-bisphosphate + ADP + H(+) [RHEA:27473] PMID:11751812
  D-glycero-beta-D-manno-heptose 1-phosphate + ATP + H(+) = ADP-D-glycero-beta-D-manno-heptose + diphosphate [RHEA:27465] PMID:11751812
  Function: Catalyzes the phosphorylation of D-glycero-D-manno-heptose 7-phosphate at the C-1 position to selectively form D-glycero-beta-D-manno-heptose-1,7-bisphosphate.
  Function: Catalyzes the ADP transfer from ATP to D-glycero-beta-D-manno-heptose 1-phosphate, yielding ADP-D-glycero-beta-D-manno-heptose.
Member: 3-deoxy-D-manno-octulosonic acid transferase, gene waaA (b3633), UniProt P0AC75, EC 2.4.99.12, 2.4.99.13
  lipid IVA (E. coli) + CMP-3-deoxy-beta-D-manno-octulosonate = alpha-Kdo-(2->6)-lipid IVA (E. coli) + CMP + H(+) [RHEA:28066] PMID:10951204, PMID:1577828
  alpha-Kdo-(2->6)-lipid IVA (E. coli) + CMP-3-deoxy-beta-D-manno-octulosonate = alpha-Kdo-(2->4)-alpha-Kdo-(2->6)-lipid IVA (E. coli) + CMP + H(+) [RHEA:28062] PMID:10951204, PMID:1577828
  Regulation: Catalytic activity is inhibited by the antibiotic polymixin B and by Re endotoxin.
  Location: Cell inner membrane; Single-pass membrane protein; Cytoplasmic side
  Function: Involved in lipopolysaccharide (LPS) biosynthesis. Catalyzes the transfer of two 3-deoxy-D-manno-octulosonate (Kdo) residues from CMP-Kdo to lipid IV(A), the tetraacyldisaccharide-1,4'-bisphosphate precursor of lipid A.
  Evidence for the pathway: experimental (PMID:1577828)
Member: Lipopolysaccharide 1,6-galactosyltransferase, gene waaB (b3628), UniProt P27127, EC 2.4.1.-
  alpha-D-Glc-(1->3)-[L-alpha-D-Hep-(1->7)]-4-O-PO3(2-)-L-alpha-D-Hep-(1->3)-4-O-PO3(2-)-L-alpha-D-Hep-(1->5)-[alpha-Kdo-(2->4)]-alpha-Kdo-(2->6)-lipid A + UDP-alpha-D-galactose = alpha-D-Gal-(1->6)-alpha-D-Glc-(1->3)-[L-alpha-D-Hep-(1->7)]-4-O-PO3(2-)-L-alpha-D-Hep-(1->3)-4-O-PO3(2-)-L-alpha-D-Hep-(1->5)-[alpha-Kdo-(2->4)]-alpha-Kdo-(2->6)-lipid A + UDP + H(+) [RHEA:29959] PMID:24479701
  Function: Galactosyltransferase involved in the biosynthesis of the core oligosaccharide region of lipopolysaccharide (LPS) (PubMed:24479701). Catalyzes the addition of galactose from UDP-galactose to the first glucose residue of the LPS outer core (PubMed:24479701). Cannot use other sugar donors, such as UDP-glucose, UDP-glucuronic acid, UDP-galacuronic acid, GDP-mannose, ADP-glucose and GDP-glucose (PubMed:24479701). In the absence of a lipid acceptor, can hydrolyze UDP-galactose to UDP and galactose (PubMed:24479701).
  Evidence for the pathway: experimental (PMID:24479701)
Member: Lipopolysaccharide heptosyltransferase 1, gene waaC (b3621), UniProt P24173, EC 2.4.99.23
  an alpha-Kdo-(2->4)-alpha-Kdo-(2->6)-lipid A + ADP-L-glycero-beta-D-manno-heptose = an L-alpha-D-Hep-(1->5)-[alpha-Kdo-(2->4)]-alpha-Kdo-(2->6)-lipid A + ADP + H(+) [RHEA:74067] PMID:11054112, PMID:11717579, PMID:9446588
  alpha-Kdo-(2->4)-alpha-Kdo-(2->6)-lipid A (E. coli) + ADP-L-glycero-beta-D-manno-heptose = L-alpha-D-Hep-(1->5)-[alpha-Kdo-(2->4)]-alpha-Kdo-(2->6)-lipid A (E. coli) + ADP + H(+) [RHEA:28402] PMID:11054112, PMID:11717579, PMID:9446588
  Location: Cell inner membrane; Peripheral membrane protein; Cytoplasmic side
  Function: Glycosyltransferase involved in the biosynthesis of the core oligosaccharide region of lipopolysaccharide (LPS) (PubMed:11054112, PubMed:9446588). Catalyzes the addition of the first heptose unit to one 3-deoxy-D-manno-octulosonic acid (Kdo) residue of the Kdo2-lipid A module (PubMed:11054112, PubMed:11717579, PubMed:9446588). The analog ADP-mannose can serve as an alternative donor in place of ADP-L-glycero-D-manno-heptose for the glycosylation of Kdo2-lipid A (PubMed:9446588). Displays no activity with ADP-glucose, GDP-mannose, UDP-glucose or UDP-galactose (PubMed:9446588).
  Evidence for the pathway: experimental (PMID:11054112, PMID:8478319)
Member: Lipopolysaccharide heptosyltransferase 2, gene waaF (b3620), UniProt P37692, EC 2.4.99.24
  an L-alpha-D-Hep-(1->5)-[alpha-Kdo-(2->4)]-alpha-Kdo-(2->6)-lipid A + ADP-L-glycero-beta-D-manno-heptose = an L-alpha-D-Hep-(1->3)-L-alpha-D-Hep-(1->5)-[alpha-Kdo-(2->4)]-alpha-Kdo-(2->6)-lipid A + ADP + H(+) [RHEA:74071] PMID:11054112, PMID:11717579
  L-alpha-D-Hep-(1->5)-[alpha-Kdo-(2->4)]-alpha-Kdo-(2->6)-lipid A (E. coli) + ADP-L-glycero-beta-D-manno-heptose = L-alpha-D-Hep-(1->3)-L-alpha-D-Hep-(1->5)-[alpha-Kdo-(2->4)]-alpha-Kdo-(2->6)-lipid A (E. coli) + ADP + H(+) [RHEA:28538] PMID:11054112, PMID:11717579
  Function: Glycosyltransferase involved in the biosynthesis of the core oligosaccharide region of lipopolysaccharide (LPS) (PubMed:11054112). Catalyzes the addition of the second heptose unit to the heptosyl-Kdo2-lipid A module (PubMed:11054112, PubMed:11717579). The analog ADP-mannose can serve as an alternative donor in place of ADP-L-glycero-D-manno-heptose, but with lower efficiency (PubMed:11054112).
  Evidence for the pathway: experimental (PMID:11054112)
Member: Lipopolysaccharide glucosyltransferase WaaG, gene waaG (b3631), UniProt P25740, EC 2.4.1.-
  Regulation: Inhibited by divalent metal ions such as Mg(2+), Mn(2+), Ca(2+), Zn(2+), Co(2+), Ni(2+) and Cu(2+).
  Location: Cell inner membrane; Peripheral membrane protein; Cytoplasmic side
  Function: Glucosyltransferase involved in the biosynthesis of the core oligosaccharide region of lipopolysaccharide (LPS) (PubMed:10986272, PubMed:24479701). Catalyzes the addition of the first outer-core glucose from UDP-glucose to the inner-core heptose II (PubMed:24479701). Cannot use other sugar donors, such as UDP-galactose, UDP-glucuronic acid, UDP-galacuronic acid, GDP-mannose, ADP-glucose and GDP-glucose (PubMed:24479701). In the absence of a lipid acceptor, can slowly hydrolyze UDP-glucose (PubMed:24479701).
  Evidence for the pathway: experimental (PMID:10986272, PMID:24479701)
Member: Lipopolysaccharide 1,2-glucosyltransferase, gene waaJ (b3626), UniProt P27129, EC 2.4.1.58
  UDP-glucose + [lipopolysaccharide] = UDP + D-glucosyl-[lipopolysaccharide]. PMID:10234827
  alpha-D-Glc-(1->3)-[alpha-D-Gal-(1->6)]-alpha-D-Glc-(1->3)-[L-alpha-D-Hep-(1->7)]-4-O-PO3(2-)-L-alpha-D-Hep-(1->3)-4-O-PO3(2-)-L-alpha-D-Hep-(1->5)-[alpha-Kdo-(2->4)]-alpha-Kdo-(2->6)-lipid A + UDP-alpha-D-glucose = alpha-D-Glc-(1->2)-alpha-D-Glc-(1->3)-[alpha-D-Gal-(1->6)]-alpha-D-Glc-(1->3)-[L-alpha-D-Hep-(1->7)]-4-O-PO3(2-)-L-alpha-D-Hep-(1->3)-4-O-PO3(2-)-L-alpha-D-Hep-(1->5)-[alpha-Kdo-(2->4)]-alpha-Kdo-(2->6)-lipid A + UDP + H(+) [RHEA:30015] PMID:10234827
  Cofactors: Mg(2+)
  Location: Cell inner membrane
  Evidence for the pathway: experimental (PMID:10234827)
Member: Lipopolysaccharide glucosyltransferase WaaO, gene waaO (b3627), UniProt P27128, EC 2.4.1.73
  UDP-glucose + lipopolysaccharide = UDP + alpha-D-glucosyl-lipopolysaccharide. PMID:24479701, PMID:9765561
  alpha-D-Gal-(1->6)-alpha-D-Glc-(1->3)-[L-alpha-D-Hep-(1->7)]-4-O-PO3(2-)-L-alpha-D-Hep-(1->3)-4-O-PO3(2-)-L-alpha-D-Hep-(1->5)-[alpha-Kdo-(2->4)]-alpha-Kdo-(2->6)-lipid A + UDP-alpha-D-glucose = alpha-D-Glc-(1->3)-[alpha-D-Gal-(1->6)]-alpha-D-Glc-(1->3)-[L-alpha-D-Hep-(1->7)]-4-O-PO3(2-)-L-alpha-D-Hep-(1->3)-4-O-PO3(2-)-L-alpha-D-Hep-(1->5)-[alpha-Kdo-(2->4)]-alpha-Kdo-(2->6)-lipid A + UDP + H(+) [RHEA:30003] PMID:24479701, PMID:9765561
  Cofactors: Mg(2+)
  Evidence for the pathway: experimental (PMID:24479701, PMID:9765561)
Member: Lipopolysaccharide core heptose(I) kinase WaaP, gene waaP (b3630), UniProt P25741, EC 2.7.1.235
  an L-alpha-D-Hep-(1->3)-L-alpha-D-Hep-(1->5)-[alpha-Kdo-(2->4)]-alpha-Kdo-(2->6)-lipid A + ATP = an L-alpha-D-Hep-(1->3)-4-O-phospho-L-alpha-D-Hep-(1->5)-[alpha-Kdo-(2->4)]-alpha-Kdo-(2->6)-lipid A + ADP + H(+) [RHEA:74087]
  L-alpha-D-Hep-(1->3)-L-alpha-D-Hep-(1->5)-[alpha-Kdo-(2->4)]-alpha-Kdo-(2->6)-lipid A (E. coli) + ATP = L-alpha-D-Hep-(1->3)-4-O-phospho-L-alpha-D-Hep-(1->5)-[alpha-Kdo-(2->4)]-alpha-Kdo-(2->6)-lipid A (E. coli) + ADP + H(+) [RHEA:74091]
  Cofactors: Mg(2+)
  Function: Kinase involved in the biosynthesis of the core oligosaccharide region of lipopolysaccharide (LPS) (By similarity). Catalyzes the phosphorylation of heptose I (HepI), the first heptose added to the Kdo2-lipid A module (By similarity).
  Evidence for the pathway: by similarity
Member: Lipopolysaccharide heptosyltransferase 3, gene waaQ (b3632), UniProt P25742, EC 2.4.99.25
  an L-alpha-D-Hep-(1->3)-4-O-phospho-L-alpha-D-Hep-(1->5)-[alpha-Kdo-(2->4)]-alpha-Kdo-(2->6)-lipid A + ADP-L-glycero-beta-D-manno-heptose = an L-alpha-D-Hep-(1->7)-L-alpha-D-Hep-(1->3)-4-O-phospho-L-alpha-D-Hep-(1->5)-[alpha-Kdo-(2->4)]-alpha-Kdo-(2->6)-lipid A + ADP + H(+) [RHEA:74095] PMID:25957775
  L-alpha-D-Hep-(1->3)-4-O-phospho-L-alpha-D-Hep-(1->5)-[alpha-Kdo-(2->4)]-alpha-Kdo-(2->6)-lipid A (E. coli) + ADP-L-glycero-beta-D-manno-heptose = L-alpha-D-Hep-(1->7)-L-alpha-D-Hep-(1->3)-4-O-phospho-L-alpha-D-Hep-(1->5)-[alpha-Kdo-(2->4)]-alpha-Kdo-(2->6)-lipid A (E. coli) + ADP + H(+) [RHEA:74099] PMID:25957775
  Evidence for the pathway: experimental (PMID:25957775)
Member: Lipopolysaccharide core biosynthesis protein WaaS, gene waaS (b3629), UniProt P27126
  Function: Probably involved in the biosynthesis of the core oligosaccharide region of lipopolysaccharide (LPS) (PubMed:1385388). May be necessary for the attachment of a rhamnose to the LPS core by a linkage to the KdoII residue (Probable). May also play a role in a lipooligosaccharide (LOS) biosynthesis pathway (PubMed:1385388, PubMed:8444813).
  Evidence for the pathway: curator inference (PMID:1385388)
Member: Putative lipopolysaccharide heptosyltransferase 4, gene waaU (b3623), UniProt P27242, EC 2.4.1.-
  alpha-D-Glc-(1->2)-alpha-D-Glc-(1->3)-[alpha-D-Gal-(1->6)]-alpha-D-Glc-(1->3)-[L-alpha-D-Hep-(1->7)]-4-O-PO3(2-)-L-alpha-D-Hep-(1->3)-4-O-PO3(2-)-L-alpha-D-Hep-(1->5)-[alpha-Kdo-(2->4)]-alpha-Kdo-(2->6)-lipid A + ADP-L-glycero-beta-D-manno-heptose = lipid A-core + ADP + H(+) [RHEA:30019] PMID:9791168
  Function: Transferase involved in the biosynthesis of the core oligosaccharide region of lipopolysaccharide (LPS) (PubMed:1385388). May catalyze the addition of the terminal heptose (heptose IV) to the outer-core glucose III, the last step of the lipid A-core oligosaccharide biosynthesis (Probable).
  Evidence for the pathway: experimental (PMID:1385388)
Member: Lipopolysaccharide core heptose(II) kinase WaaY, gene waaY (b3625), UniProt P27240, EC 2.7.1.-
  alpha-D-Glc-(1->3)-[L-alpha-D-Hep-(1->7)]-L-alpha-D-Hep-(1->3)-4-O-PO3(2-)-L-alpha-D-Hep-(1->5)-[alpha-Kdo-(2->4)]-alpha-Kdo-(2->6)-lipid A + ATP = alpha-D-Glc-(1->3)-[L-alpha-D-Hep-(1->7)]-4-O-PO3(2-)-L-alpha-D-Hep-(1->3)-4-O-PO3(2-)-L-alpha-D-Hep-(1->5)-[alpha-Kdo-(2->4)]-alpha-Kdo-(2->6)-lipid A + ADP + H(+) [RHEA:29931]
  Function: Kinase involved in the biosynthesis of the core oligosaccharide region of lipopolysaccharide (LPS). Catalyzes the phosphorylation of the second heptose unit (HepII) of the inner core.
  Evidence for the pathway: by similarity
Member: Probable 3-deoxy-manno-octulosonic acid transferase, gene waaZ (b3624), UniProt P27241, EC 2.4.99.15
  an alpha-Kdo-(2->4)-alpha-Kdo-(2->6)-lipid IVA + CMP-3-deoxy-beta-D-manno-octulosonate = an alpha-Kdo-(2->4)-alpha-Kdo-(2->4)-alpha-Kdo-(2->6)-lipid IVA + CMP + H(+) [RHEA:73831] PMID:12591884
  alpha-Kdo-(2->4)-alpha-Kdo-(2->6)-lipid IVA (E. coli) + CMP-3-deoxy-beta-D-manno-octulosonate = alpha-Kdo-(2->4)-alpha-Kdo-(2->4)-alpha-Kdo-(2->6)-lipid IVA + CMP + H(+) [RHEA:46484] PMID:12591884
  Location: Cytoplasm
  Evidence for the pathway: curator inference (PMID:12591884)

Pathway: LPS core biosynthesis (bacterial outer membrane biogenesis) in Escherichia coli (strain K12).
